Causal activity model. Organism: Homo sapiens.

1. protein-lysine-acetyltransferase activity, enabled by EP300 [direct assay: PMID 22084251]
   input: RICTOR [PMID 22084251]
   part of: positive regulation of TORC2 signaling [PMID 22084251]
   directly positively regulates (+) step 2 (RICTOR enzyme-substrate adaptor activity) [direct assay: PMID 22084251]

2. enzyme-substrate adaptor activity, enabled by RICTOR [direct assay: PMID 21343617]
   input: AKT1 [PMID 21343617]
   occurs in: plasma membrane [PMID 21867682]
   part of: TORC2 signaling [PMID 21343617]
   provides input for step 3 (MTOR protein serine/threonine kinase activity) [direct assay: PMID 21343617]

3. protein serine/threonine kinase activity, enabled by MTOR [direct assay: PMID 29424687]
   input: AKT1 [PMID 29424687]
   occurs in: plasma membrane [PMID 21867682]
   part of: TORC2 signaling [PMID 29424687]
   provides input for step 4 (PDPK1 protein serine/threonine kinase activity) [direct assay: PMID 29424687]

4. protein serine/threonine kinase activity, enabled by PDPK1 [direct assay: PMID 9094314]
   input: AKT1 [PMID 9094314]
   part of: positive regulation of phosphatidylinositol 3-kinase/protein kinase B signal transduction [PMID 9094314]
   directly positively regulates (+) step 5 (AKT1 protein serine/threonine kinase activity) [direct assay: PMID 9094314]

5. protein serine/threonine kinase activity, enabled by AKT1 [direct assay: PMID 16139227]
   part of: phosphatidylinositol 3-kinase/protein kinase B signal transduction [PMID 28147277]

Gene products: AKT1, EP300, MTOR, PDPK1, RICTOR

Model: EP300 activates the mTORC2 pathway by mediating acetylation of RICTOR (Human).